Digalactosyldiacylglycerol (1-(9Z,12Z,15Z)-octadecatrienoyl,2-(7Z,10Z,13Z)-hexadecatrienoyl, 18:3(9Z,12Z,15Z)/16:3(7Z,10Z,13Z)) (cpd30249) in ModelSEED biochemistry

Formed in:
- 4 NADPH + O2 + Oxidizedferredoxin + Digalactosyldiacylglycerol (1-(9Z,12Z)-octadecadienoyl,2-(7Z,10Z,13Z)-hexadecatrienoyl, 18:2(9Z,12Z)/16:3(7Z,10Z,13Z)) <=> 2 H2O + 4 NADP + Reducedferredoxin + Digalactosyldiacylglycerol (1-(9Z,12Z,15Z)-octadecatrienoyl,2-(7Z,10Z,13Z)-hexadecatrienoyl, 18:3(9Z,12Z,15Z)/16:3(7Z,10Z,13Z)) (rxn34921)
- 4 NADPH + O2 + Oxidizedferredoxin + Digalactosyldiacylglycerol (1-(9Z,12Z,15Z)-octadecatrienoyl,2-(7Z,10Z)-hexadecadienoyl, 18:3(9Z,12Z,15Z)/16:2(7Z,10Z)) <=> 2 H2O + 4 NADP + Reducedferredoxin + Digalactosyldiacylglycerol (1-(9Z,12Z,15Z)-octadecatrienoyl,2-(7Z,10Z,13Z)-hexadecatrienoyl, 18:3(9Z,12Z,15Z)/16:3(7Z,10Z,13Z)) (rxn34922)
Consumed in:
- H2O + Digalactosyldiacylglycerol (1-(9Z,12Z,15Z)-octadecatrienoyl,2-(7Z,10Z,13Z)-hexadecatrienoyl, 18:3(9Z,12Z,15Z)/16:3(7Z,10Z,13Z)) <=> Galactose + Monogalactosyldiacylglycerol (1-(9Z,12Z,15Z)-octadecatrienoyl,2-(7Z,10Z,13Z)-hexadecatrienoyl, 18:3(9Z,12Z,15Z)/16:3(7Z,10Z,13Z)) (rxn34912)
- 4 NADPH + O2 + Oxidizedferredoxin + Digalactosyldiacylglycerol (1-(9Z,12Z,15Z)-octadecatrienoyl,2-(7Z,10Z,13Z)-hexadecatrienoyl, 18:3(9Z,12Z,15Z)/16:3(7Z,10Z,13Z)) <=> 2 H2O + 4 NADP + Reducedferredoxin + Digalactosyldiacylglycerol (1-(9Z,12Z,15Z)-octadecatrienoyl,2-(4Z,7Z,10Z,13Z)-hexadecatetraenoyl, 18:3(9Z,12Z,15Z)/16:4(4Z,7Z,10Z,13Z)) (rxn34923)